Tetrahydrofolate interconversion in Rhizobium leguminosarum bv. trifolii (strain WSM2304)

Class: One-carbon metabolism

Member: Formate--tetrahydrofolate ligase, gene fhs (Rleg2_2815), UniProt B5ZYA2, EC 6.3.4.3
  (6S)-5,6,7,8-tetrahydrofolate + formate + ATP = (6R)-10-formyltetrahydrofolate + ADP + phosphate [RHEA:20221]
  Evidence for the pathway: by sequence model
